O-Acylcarnitine (cpd12064) in ModelSEED biochemistry

formula C8H14NO4R, charge 0, mass 189.0; SMILES *C(=O)O[C@H](CC(=O)[O-])C[N+](C)(C)C

Synonyms: O-acyl-(R)-carnitine; O-acyl-(R)-carnitines; O-acyl-L-carnitines; an O-short-chain-acyl-L-carnitine

KEGG C02301; MetaCyc O-Short-Chain-Acyl-L-Carnitines; ChEBI 75659

Formed in:
- Carnitine + an acyl-CoA <=> CoA + O-Acylcarnitine (rxn52015)
- Carnitine [outside] + O-Acylcarnitine [inside] <=> Carnitine [inside] + O-Acylcarnitine [outside] (rxn52858)
Consumed in:
- H2O + O-Acylcarnitine <=> Carboxylic acid + Carnitine (rxn06062, EC 3.1.1.28)
- H2O + O-Acylcarnitine <=> Carnitine + Fatty acid (rxn39314)